Polar-amino-acids (cpd27885) in ModelSEED biochemistry

MetaCyc Polar-amino-acids

Formed in:
- H2O [inside] + ATP [inside] + Polar-amino-acids [outside] => ADP [inside] + Phosphate [inside] + H+ [inside] + Polar-amino-acids [inside] (rxn18576, EC 3.6.3.21)